Clotrimazole
Danio rerio, Comparative Toxicogenomics Database, MeSH D003022

Clotrimazole results in increased expression of mRNA:
- cyp11c1, cyp17a1, cyp19a1a, fshr, igf3, star (PMID 22564764)

Clotrimazole results in increased expression of protein:
- cyp11c1, cyp17a1 (PMID 22564764)

Interactions in context:
- NR1I2 protein polymorphism binds to and affects the activity of Clotrimazole (PMID 30371853)

Effects on cell and tissue processes:
- Clotrimazole results in increased cell population proliferation, in Hepatocytes, Cell Line (PMID 27343407)
